Pathway figure: Calcium and Redox Liaison: A Key Role of Selenoprotein N in Skeletal Muscle
Paper: Calcium and Redox Liaison: A Key Role of Selenoprotein N in Skeletal Muscle. Ester Zito, et al. Cells. 2021 May;10(5):1116. PMC8148124, F3
Candidate Homo sapiens genes, from OCR of the figure and alias matching: ATF6, XBP1, ELF2
Candidate Mus musculus genes, from OCR of the figure and alias matching: Atf6, Xbp1, Elf2

Caption: SEPN1 and ER stress. Unfolded proteins trigger ER stress and the consequent UPR by the activation of three sensors ATF6, IRE1 and PERK. Generally, this is a homeostatic response that restores ER homeostasis. After being proteolytically cleaved in the Golgi, ATF6 works as a transcription factor of UPR target genes. IRE1 promotes the splicing of XBP1 into XBP1s, which also works as a transcription factor for chaperones and ERAD proteins. PERK reduces protein synthesis by the phosphorylation of eif2 alpha and promotes the transcription of ATF4. The PERK pathway is also connected to pro-apoptotic signals via the transcription factor CHOP that, through the induction of GADD34, promotes recovery of the translation and, through ERO1, promotes the oxidative protein folding. However, ERO1 during oxidative protein folding also generates the oxidant H2O2, thus being involved in hyperoxidation. The expression of the type II membrane protein SEPN1 is regulated by ER stress and, through a redox reaction which involves the thioredoxin-like (CU) domain, counteracts ERO1-mediated hyperoxidation.
